Organism: Mus musculus
Source: Phospho.ELM

Substrates and sites (1):
- Per1 (period circadian clock 1): S661 CASSSSYTASSASDDDKQRAG; S663 SSSSYTASSASDDDKQRAGPV; S714 SPLALANKAESVVSVTSQCSF; PMID 15148313, 16750171

Kinase or kinase group: CK1 epsilon
